L-histidine biosynthesis in Caldicellulosiruptor bescii (strain ATCC BAA-1888 / DSM 6725 / KCTC 15123 / Z-1320) (Anaerocellum thermophilum)

Class: Amino-acid biosynthesis

Sub-pathway: L-histidine from 5-phospho-alpha-D-ribose 1-diphosphate
Step 1 of 9: ATP phosphoribosyltransferase, gene hisG (Athe_1479), UniProt B9MJR9, EC 2.4.2.17
  1-(5-phospho-beta-D-ribosyl)-ATP + diphosphate = 5-phospho-alpha-D-ribose 1-diphosphate + ATP [RHEA:18473]
  Location: Cytoplasm
  Evidence for the pathway: by sequence model
Step 4 of 9: 1-(5-phosphoribosyl)-5-[(5-phosphoribosylamino)methylideneamino] imidazole-4-carboxamide isomerase, gene hisA (Athe_1474), UniProt B9MJR4, EC 5.3.1.16
  1-(5-phospho-beta-D-ribosyl)-5-[(5-phospho-beta-D-ribosylamino)methylideneamino]imidazole-4-carboxamide = 5-[(5-phospho-1-deoxy-D-ribulos-1-ylimino)methylamino]-1-(5-phospho-beta-D-ribosyl)imidazole-4-carboxamide [RHEA:15469]
  Location: Cytoplasm
  Evidence for the pathway: by sequence model
Step 6 of 9: Imidazoleglycerol-phosphate dehydratase, gene hisB (Athe_1476), UniProt B9MJR6, EC 4.2.1.19
  D-erythro-1-(imidazol-4-yl)glycerol 3-phosphate = 3-(imidazol-4-yl)-2-oxopropyl phosphate + H2O [RHEA:11040]
  Location: Cytoplasm
  Evidence for the pathway: by sequence model
